Reaction: Na(+) [side 1] + 2'-deoxycytidine [side 1] = Na(+) [side 2] + 2'-deoxycytidine [side 2]
Mass and charge balanced. Transport between compartments.
Compounds:
- Na(+) (MNXM27; chebi:29101), Na, charge 1, SMILES [Na+]
- 2'-deoxycytidine (MNXM704; chebi:15698), C9H13N3O4, charge 0, SMILES NC1=NC(=O)N([C@H]2C[C@H](O)[C@@H](CO)O2)C=C1

The same reaction in each source database:
- BiGG: Deoxycytidine [cytosol] + Sodium [cytosol] = Deoxycytidine [extracellular] + Sodium [extracellular]
- VMH: Sodium [extracellular] + Deoxycytidine [extracellular] => Sodium [cytosol] + Deoxycytidine [cytosol]

Names: Concentrative Nucleoside Transporter (CNT)
EC numbers: 2.A.41.2.3
Source identifiers: BiGG r1044, VMH r1044
MetaNetX MNXR105434
